Curated chemical-gene interactions, Comparative Toxicogenomics Database
Organism: organism not stated

The compound results in decreased activity of protein:
- SLC6A2 (PMID 17505018)

Compound: talsupram (MeSH C001750)
